BIRC3: pathway-derived functional interactions
Reactome functional interaction network. Organism: Homo sapiens.

- BIRC3 acts on [activation, catalysis, inhibition, same complex, shared input] CYLD, TNFAIP3.
- BIRC3 acts on [activation, same complex, shared input] OPTN.
- BIRC3 acts on [activation] BID, CASP6, CASPASE-9C, MAP2K4, MAP2K7, MAP4K4, RACK1, SMPD1, SMPD3.
- BIRC3 acts on [catalysis] CD14, LY96, TICAM1, TICAM2, TLR3, TLR4.
- BIRC3 acts on and is acted on by [activation, catalysis, same complex, same reaction, shared input] TNF, TNFRSF1A, TRADD, TRAF2.
- BIRC3 acts on and is acted on by [activation, catalysis, same complex, shared input] MAP3K14, SPATA2, TRAF3.
- BIRC3 acts on and is acted on by [catalysis, same complex, same reaction, shared input] BIRC2.
- BIRC3 acts on and is acted on by [catalysis, same complex, shared input] RBCK1, RNF31, SHARPIN.
- BIRC3 inhibits (-) [inhibition, same reaction] CYCS.
- BIRC3 inhibits (-) and is acted on by [activation, inhibition, same complex, shared input] DIABLO.
- BIRC3 inhibits (-) and is acted on by [activation, inhibition, same reaction] FAS, FASLG.
- BIRC3 inhibits (-) and is acted on by [activation, inhibition] CASP1, CASP10, CFLAR, GZMB.
- BIRC3 is acted on by [activation, catalysis, inhibition, same complex, same reaction, shared input] RIPK1.
- BIRC3 is acted on by [activation, inhibition, same complex, same reaction, shared input] CASP2, FADD.
- BIRC3 is acted on by [activation, inhibition, same reaction] CASP8.
- BIRC3 is acted on by [activation, inhibition] APAF1, CASP9.
- BIRC3 is acted on by [activation, same complex, shared input] CLIP3, TRAF1.
- BIRC3 is acted on by [activation] TNFRSF10A, TNFRSF10B, TNFSF10.
- BIRC3 is acted on by [catalysis, same complex, shared input] TAX1BP1.
- BIRC3 is acted on by [catalysis] ADRM1, PSMA1, PSMA2, PSMA3, PSMA4, PSMA5, PSMA6, PSMA7, PSMB1, PSMB2, PSMB3, PSMB4, PSMB5, PSMB6, PSMB7, PSMC1, PSMC2, PSMC3, PSMC4, PSMC5, PSMC6, PSMD1, PSMD11, PSMD12, PSMD13, PSMD14, PSMD2, PSMD3, PSMD6, PSMD7, PSMD8, SEM1.
- BIRC3 is acted on by [expression control] NFKB1, RELA, STAT3, TFAP2A.
- BIRC3 is functionally linked, without direction, to [activation, inhibition, same complex, shared input] CHUK, IKBKB, IKBKG.
- BIRC3 is functionally linked, without direction, to [activation, inhibition] CASP3, CASP7.
- BIRC3 is functionally linked, without direction, to [catalysis, inhibition, same complex, shared input] RPS27A, UBA52, UBB, UBC.
- BIRC3 is functionally linked, without direction, to [catalysis, inhibition, shared input] UBE2L3.
- BIRC3 is functionally linked, without direction, to [same complex, same reaction, shared input] CD40, CD40LG, CDK4, LTA, LTB, LTBR, MAP3K5, TNFRSF11A, TNFRSF12A, TNFRSF13C, TNFRSF1B, TNFSF11, TNFSF12, TNFSF13B, TNFSF14.
- BIRC3 is functionally linked, without direction, to [same complex, same reaction] XIAP.
- BIRC3 is functionally linked, without direction, to [same complex, shared input] CRADD, IKBKE, MADD, MAP3K7, TAB1, TAB2, TAB3, TBK1, USP19.
- BIRC3 is functionally linked, without direction, to [same complex] PIDD1, UBE2D1, UBE2D2, UBE2D3.
- BIRC3 is functionally linked, without direction, to [same reaction] CTSD, DAXX, MIB2, NSMAF, OGT, RIPK3, STUB1.
- BIRC3 is functionally linked, without direction, to [shared input] BAG4.